WRN: pathway-derived functional interactions
Reactome functional interaction network. Organism: Homo sapiens.

- WRN acts on [activation, catalysis, same complex, shared input] TERF2.
- WRN acts on [activation, catalysis] ACD, PCNA, POLD1, POLD2, POLD3, POLD4, POT1, TERF1, TERF2IP, TINF2.
- WRN acts on [activation] FEN1.
- WRN acts on and is acted on by [catalysis, expression control] TP53.
- WRN is acted on by [catalysis, shared input] BLM, RMI1, RMI2, TOP3A.
- WRN is acted on by [catalysis] CDKN2A, EME1, ERCC1, ERCC4, GEN1, MUS81, RTEL1, SLX1A, SLX4, SPIDR.
- WRN is functionally linked, without direction, to [same complex, same reaction, shared input] FIGNL1, FIRRM.
- WRN is functionally linked, without direction, to [same complex, shared input] ATM, ATR, ATRIP, BARD1, BRCA1, BRCA2, BRIP1, CHEK1, CLSPN, DNA2, HUS1, KAT5, MRE11, NBN, PALB2, RAD1, RAD17, RAD50, RAD51, RAD51AP1, RAD51B, RAD51C, RAD51D, RAD52, RAD9A, RAD9B, RBBP8, RFC2, RFC3, RFC4, RFC5, RHNO1, RPA1, RPA2, RPA3, SEM1, TIMELESS, TIPIN, TOPBP1, XRCC2, XRCC3.
- WRN is functionally linked, without direction, to [shared input] EXO1, SUMO1, UBE2I.